Data on one enzyme class from the literature (BRENDA) (part 3 of 3)
Crystal structure in Vibrio cholerae serotype O1: purified recombinant His-tagged mutant M17A enzyme, hanging drop vapor diffusion method, 8 mg/ml protein, X-ray diffraction structure determination and analysis at 2.55 A resolution. The mutant enzyme M71A mutant does not crystallize in the dimeric form observed for the wild-type and all other mutants. Rather, the dimer interface involved the active site of one molecule into which the C-terminal region of the other molecule is inserted [Shahid 2018]; analysis of VcPth crystal structure, PDB ID 4ZXP [Kabra 2017]
Cloning in Vibrio cholerae serotype O1: gene pth, recombinant expression of His-tagged wild-type and mutant enzymes in Escherichia coli strain BL21(DE3) [Shahid 2018]
Purification in Vibrio cholerae serotype O1: recombinant His-tagged wild-type and mutant enzymes from Escherichia coli strain BL21(DE3) by two steps of nickel affinity chromatography, followed by gel filtration [Shahid 2018]
Natural substrates and products in Mycolicibacterium smegmatis: N-substituted aminoacyl-tRNA + H2O -> N-substituted amino acid + tRNA [Sharma 2014, Kumar 2012]; peptidyl-tRNA + H2O -> peptide + tRNA [Kabra 2016]
Substrates and products in Mycolicibacterium smegmatis: no activity with N-formyl-methionyl-tRNA [Sharma 2014]
Function in Mycolicibacterium smegmatis: physiological function (peptidyl-tRNA hydrolase is an essential enzyme which acts as one of the rescue factors of the stalled ribosomes. This enzyme is required for rapid clearing of the peptidyl-tRNAs, the accumulation of which in the cell leads to cell death) [Sharma 2014]; enzyme structure and dynamics by NMR spectroscopy and molecular dynamics simulations. Of the substrate binding segments, the gate loop is rigid, the base loop displays slow motions, while the lid loop displays fast timescale motions. The NMR structure of Mycobacterium smegmatis MsPth shares the canonical Pth fold with theNMR structure of Mycobacterium tuberculosis MtPth [Kabra 2016]
Subunits in Mycolicibacterium smegmatis: monomer [Sharma 2014]; monomer (1 * 21000, SDS-PAGE) [Kumar 2012]; monomer (analysis and comparisons of the overall NMR solution structure of enzyme MsPth, secondary structure comparisons. In solution, enzyme MsPth exists as a monomeric protein consisting of an alpha/beta globular domain with seven beta-strands and six alpha-helices) [Kabra 2016]
Molecular weight in Mycolicibacterium smegmatis: 21000 Da (1 * 21000, SDS-PAGE) [Kumar 2012]
Thermal stability in Mycolicibacterium smegmatis: 61.71 °C (melting temperature of enzyme MsPth) [Kabra 2016]
Crystal structure in Mycolicibacterium smegmatis: hanging drop vapor diffusion method, using 30% (w/v) PEG-1500 and 10% (v/v) isopropanol in 100 mM HEPES buffer, pH 6.5 [Kumar 2012]
Cloning in Mycolicibacterium smegmatis: expressed in Escherichia coli BL21(lambdaDE3) cells [Kumar 2012]; gne pth, recombinant expression of N-terminally His-tagged enzyme [Kabra 2016]
Purification in Mycolicibacterium smegmatis: Ni-NTA column chromatography and Superdex G-75 gel filtration [Kumar 2012]
Natural substrates and products in Pseudomonas aeruginosa: N-substituted aminoacyl-tRNA + H2O -> N-substituted amino acid + tRNA [Goedeke 2013, Sharma 2014]
Substrates and products in Pseudomonas aeruginosa: no activity with N-formyl-methionyl-tRNA [Sharma 2014]
Inhibitors (-) in Pseudomonas aeruginosa: 3'-deoxy-N[(O-methyl-L-tyrosyl)amino]adenosine [Singh 2014]; 5-azacytidine [Singh 2014]
Function in Pseudomonas aeruginosa: physiological function (azithromycin stationary-phase killing is decreased in enzyme-overexpressing Pseudomonas aeruginosa cells. Overexpressing the enzyme counteracts the azithromycin-mediated effect on rhamnolipid production and partially restores swarming activity) [Goedeke 2013]; physiological function (peptidyl-tRNA hydrolase is an essential enzyme which acts as one of the rescue factors of the stalled ribosomes. This enzyme is required for rapid clearing of the peptidyl-tRNAs, the accumulation of which in the cell leads to cell death) [Sharma 2014]
Subunits in Pseudomonas aeruginosa: x * 24000, SDS-PAGE [Singh 2014]; monomer [Sharma 2014]
Molecular weight in Pseudomonas aeruginosa: 24000 Da (x * 24000, SDS-PAGE) [Singh 2014]
Crystal structure in Pseudomonas aeruginosa: native enzyme and in complex with 3'-deoxy-N[(O-methyl-L-tyrosyl)amino]adenosine or 5-azacytidine, hanging drop vapor diffusion method, using 25% (w/v) PEG 4000, 5% (v/v) propan-2-ol and 0.1 M HEPES buffer, pH 7.5 [Singh 2014]
Cloning in Pseudomonas aeruginosa: expressed in Escherichia coli BL21(lambdaDE3) cells [Singh 2014]
Purification in Pseudomonas aeruginosa: Ni-NTA column chromatography and Superdex G-75 gel filtration [Singh 2014]
Natural substrates and products in Methanocaldococcus jannaschii: N-substituted aminoacyl-tRNA + H2O -> N-substituted amino acid + tRNA [Rosas-Sandoval 2002, Sharma 2014]
Substrates and products in Methanocaldococcus jannaschii: diacetyl-Lys-tRNALys + H2O -> diacetyl-Lys + tRNA [Rosas-Sandoval 2002]; diacetyl-lysine-tRNA + H2O -> diacetyl-lysine + tRNA [Rosas-Sandoval 2002]; N-acetyl-Phe-tRNA + H2O -> N-acetyl-Phe + tRNA [Rosas-Sandoval 2002]; N-acetyl-Phe-tRNA + H2O -> N-acetyl-L-Phe + tRNA [Rosas-Sandoval 2002]; no activity with N-formyl-methionyl-tRNA [Sharma 2014]
Function in Methanocaldococcus jannaschii: physiological function (peptidyl-tRNA hydrolase is an essential enzyme which acts as one of the rescue factors of the stalled ribosomes. This enzyme is required for rapid clearing of the peptidyl-tRNAs, the accumulation of which in the cell leads to cell death) [Sharma 2014]
Subunits in Methanocaldococcus jannaschii: x * 13500, SDS-PAGE [Rosas-Sandoval 2002]; x * 12700, deduced from nucleotide sequence [Rosas-Sandoval 2002]; monomer [Sharma 2014]
Molecular weight in Methanocaldococcus jannaschii: 12700 Da (x * 12700, deduced from nucleotide sequence) [Rosas-Sandoval 2002]; 13500 Da (x * 13500, SDS-PAGE) [Rosas-Sandoval 2002]
Cloning in Methanocaldococcus jannaschii: expression in Escherichia coli [Rosas-Sandoval 2002]
Natural substrates and products in Acinetobacter baumannii: N-substituted aminoacyl-tRNA + H2O -> N-substituted amino acid + tRNA [Sharma 2014, Kaushik 2013]
Substrates and products in Acinetobacter baumannii: no activity with N-formyl-methionyl-tRNA [Sharma 2014]; N-acetyl-Lys-tRNA + H2O -> N-acetyl-Lys + tRNA [Kaushik 2013]
Function in Acinetobacter baumannii: physiological function (peptidyl-tRNA hydrolase is an essential enzyme which acts as one of the rescue factors of the stalled ribosomes. This enzyme is required for rapid clearing of the peptidyl-tRNAs, the accumulation of which in the cell leads to cell death) [Sharma 2014]
Subunits in Acinetobacter baumannii: monomer [Sharma 2014]
Crystal structure in Acinetobacter baumannii: native enzyme and in complex with cytidine or uridine, hanging drop vapor diffusion method, using 25% (w/v) PEG 10000, 0.3 M MgCl2 and 0.1 M HEPES buffer at pH 6.0 [Kaushik 2013]
Cloning in Acinetobacter baumannii: expressed in Escherichia coli BL21(DE3) cells [Kaushik 2013]
Purification in Acinetobacter baumannii: Ni-NTA affinity resin column chromatography and Superdex G50 gel filtration [Kaushik 2013]
Substrates and products in Salmonella enterica subsp. enterica serovar Typhimurium: peptidyl-tRNA + H2O -> ? [Vandavasi 2014]
Subunits in Salmonella enterica subsp. enterica serovar Typhimurium: x * 25000, SDS-PAGE [Vandavasi 2014]
Molecular weight in Salmonella enterica subsp. enterica serovar Typhimurium: 25000 Da (x * 25000, SDS-PAGE) [Vandavasi 2014]
Storage in Salmonella enterica subsp. enterica serovar Typhimurium: 22°C, 20 mM Bis-Tris pH 6.6, 50 mM NaCl, 2 mM dithiothreitol, several weeks, without loss of activity or precipitation [Vandavasi 2014]
Crystal structure in Salmonella enterica subsp. enterica serovar Typhimurium: hanging drop vapor diffusion method, using 0.03 M citric acid, 0.05 M Bis-Tris propane, 1% (v/v) glycerol, 3% (w/v) sucrose, 25% (w/v) PEG 6000 pH 7.6 [Vandavasi 2014]
Cloning in Salmonella enterica subsp. enterica serovar Typhimurium: expressed in Escherichia coli BL21 pLysS cells [Vandavasi 2014]
Purification in Salmonella enterica subsp. enterica serovar Typhimurium: Ni2+-chelating affinity column chromatography and Superose 12 gel filtration [Vandavasi 2014]
Function in Schizosaccharomyces pombe: physiological function (isoform Pth4 can help recycling stalled ribosomes. High dosage of isoform Pth4 can compensate for the absence of the ribosomal release factor Mrf1) [Dujeancourt 2013]
Localisation in Schizosaccharomyces pombe: mitochondrial membrane [Dujeancourt 2013]; mitochondrion [Dujeancourt 2013]
Subunits in Schizosaccharomyces pombe: x * 20000, SDS-PAGE [Dujeancourt 2013]
Molecular weight in Schizosaccharomyces pombe: 20000 Da (x * 20000, SDS-PAGE) [Dujeancourt 2013]
Natural substrates and products in Bacillus cereus: N-substituted aminoacyl-tRNA + H2O -> N-substituted amino acid + tRNA [Taylor-Creel 2014]
Substrates and products in Bacillus cereus: bulk peptidyl-tRNA + H2O -> ? [Taylor-Creel 2014]
KM in Bacillus cereus: 0.008 mM for bulk peptidyl-tRNA (at pH 5.0 and 25°C) [Taylor-Creel 2014]
Storage in Bacillus cereus: 22°C, 20 mM sodium acetate, 150 mM sodium chloride, 2 mM dithiothreitol, pH 5.0, several months, minimal loss of activity [Taylor-Creel 2014]
Cloning in Bacillus cereus: expressed in Escherichia coli BL21(DE3)pLysS cells [Taylor-Creel 2014]
Purification in Bacillus cereus: HisTrap nickel affinity column chromatography and Superdex 75 gel filtration [Taylor-Creel 2014]
Natural substrates and products in Mycobacterium tuberculosis H37Rv: the enzyme salvages tRNA from peptidyl-tRNA by hydrolyzing the ester link between the peptide and the 2'-or 3'-OH of the sugar at the end of tRNA, since accumulation of peptidyl-tRNA, due to drop-off of translating ribosomes, is toxic to the cell, overview [Selvaraj 2006]; diacetyl-lysyl-tRNALys + H2O -> diacetyl-lysine + tRNALys [Bal 2007]; the enzyme and its conserved active-site residues N12, H22 and D95 are essential for the viability of the bacteria [Bal 2007]; peptidyl-tRNA + H2O -> peptide + tRNA (peptidyl-tRNA hydrolase cleaves the ester bond between tRNA and the attached peptide in peptidyl-tRNA in order to avoid the toxicity resulting from its accumulation and to free the tRNA available for further rounds in protein synthesis) [Selvaraj 2007]
Substrates and products in Mycobacterium tuberculosis H37Rv: peptidyl-tRNAL + H2O -> peptide + tRNA (cleavage of the ester bond between tRNA and the attached peptide in peptidyl-tRNA, substrate binding channel structure, overview) [Selvaraj 2007]
Natural substrates and products in Francisella tularensis: N-substituted aminoacyl-tRNA + H2O -> N-substituted amino acid + tRNA [Sharma 2014]
Substrates and products in Francisella tularensis: no activity with N-formyl-methionyl-tRNA [Sharma 2014]
Function in Francisella tularensis: physiological function (peptidyl-tRNA hydrolase is an essential enzyme which acts as one of the rescue factors of the stalled ribosomes. This enzyme is required for rapid clearing of the peptidyl-tRNAs, the accumulation of which in the cell leads to cell death) [Sharma 2014]
Subunits in Francisella tularensis: monomer [Sharma 2014]
Natural substrates and products in Thermus thermophilus: N-substituted aminoacyl-tRNA + H2O -> N-substituted amino acid + tRNA [Matsumoto 2013]
Crystal structure in Thermus thermophilus: sitting drop vapor diffusion method, using 100 mM phosphate-citrate buffer pH 4.2, and 50% (w/v) 2-methyl-2,4-pentanediol [Matsumoto 2013]
Cloning in Thermus thermophilus: expressed in Escherichia coli BL21(DE3) cells [Matsumoto 2013]
Purification in Thermus thermophilus: HisTrap column chromatography, Ni-NTA agarose column chromatography, and Q Sepharose column chromatography [Matsumoto 2013]
Substrates and products in Escherichia coli MRE 600: very slow hydrolysis of denatured N-acetyl-aminoacyl-tRNA, no hydrolysis of partly deaminated N-acetyl-Val-tRNA [Paulin 1968]; N-acetyl-Leu-tRNA + H2O -> N-acetyl-Leu + tRNA [Paulin 1968]; N-acetyl-Phe-tRNA + H2O -> N-acetyl-Phe + tRNA (enzyme with broad specificity) [Paulin 1968]; N-acetyl-Val-tRNA + H2O -> N-acetyl-Val + tRNA [Paulin 1968]; N-formyl-Val-tRNA + H2O -> N-formyl-Val + tRNA (reaction at a lower rate than with the N-acetyl derivative) [Paulin 1968]
Subunits in Pseudomonas syringae pv. tomato: monomer (gel-filtration followed by a combination of static light scattering and refractive index) [Singarapu 2008]
Molecular weight in Pseudomonas syringae pv. tomato: 12700 Da (SDS-PAGE) [Singarapu 2008]
Cloning in Pseudomonas syringae pv. tomato: expressed in Escherichia coli BL21 (DE3) pMGK cells with eight nonnative residues at the C-terminus (LEHHHHHH) to facilitate protein purification [Singarapu 2008]
Source tissue in Rattus norvegicus: brain [Neth 1972]; liver [Neth 1972]; muscle [Neth 1972]
Natural substrates and products in Bacillus subtilis: N-substituted aminoacyl-tRNA + H2O -> N-substituted amino acid + tRNA [Menez 2002]
Cloning in Bacillus subtilis: expression in Escherichia coli [Menez 2002]
Natural substrates and products in Pyrococcus horikoshii OT-3: N-substituted aminoacyl-tRNA + H2O -> N-substituted amino acid + tRNA [Sharma 2014]
Substrates and products in Pyrococcus horikoshii OT-3: no activity with N-formyl-methionyl-tRNA [Sharma 2014]
Substrates and products in Artemia salina: N-acetyl-Phe-tRNA + H2O -> N-acetyl-Phe + tRNA (enzyme from encysted embryos is specific for acetyl-Phe-tRNA) [Miralles 1978]
Source tissue in Artemia salina: embryo (enzyme from encysted embryos is specific for acetyl-Phe-tRNA. An unspecific hydrolase active on several N-substituted amiinoacyl-tRNAs is practically absent in the encysted embryos and during embryogenesis and appears abruptly during larval development) [Miralles 1978]
Natural substrates and products in Saccharolobus solfataricus P2: N-substituted aminoacyl-tRNA + H2O -> N-substituted amino acid + tRNA [Sharma 2014]
Substrates and products in Saccharolobus solfataricus P2: no activity with N-formyl-methionyl-tRNA [Sharma 2014]
Natural substrates and products in Bacillus cereus ATCC 14579: N-substituted aminoacyl-tRNA + H2O -> N-substituted amino acid + tRNA [Taylor-Creel 2014]
Substrates and products in Bacillus cereus ATCC 14579: bulk peptidyl-tRNA + H2O -> ? [Taylor-Creel 2014]
Natural substrates and products in Staphylococcus aureus NCTC 8325: peptidyl-tRNA + H2O -> peptide + tRNA [Zhang 2015]
Substrates and products in Staphylococcus aureus NCTC 8325: substrate-binding cleft pattern of SaPth, the cleft is conservatively composed of three segments, namely, a base loop (Gly106-Gly113 in SaPth), a gate loop (Leu89-Val100 in SaPth), and a lid loop (Gly134-Gln148 in SaPth). The base loop constitutes one side of the cleft, and the gate loop and lid loop form the other side of the cleft. A structural comparison among all of the substrate-free structures in Pths reveals three different states of substrate-binding clefts; one state is the closed state (the substrate-binding cleft is closed at both the lid and gate loops, such as in SpPth), the second is the semi-closure state (the substrate-binding cleft is closed at the gate loop but wide-open at the lid loop, such as in MtPth and MsPth), and the third is the open state (the substrate-binding cleft is wide-open when both the lid and gate loops are away from the base loop) [Zhang 2015]
Natural substrates and products in Saccharomyces cerevisiae ATCC 204508: peptidyl-tRNA + H2O -> peptide + tRNA [Verma 2018]
Substrates and products in Saccharomyces cerevisiae ATCC 204508: Flag-tagged CRPNSKn-tRNA + H2O -> Flag-tagged CRPNSKn + tRNA [Verma 2018]
Natural substrates and products in Thermus thermophilus HB8 / ATCC 27634 / DSM 579: N-substituted aminoacyl-tRNA + H2O -> N-substituted amino acid + tRNA [Matsumoto 2013]
Substrates and products in Salmonella enterica subsp. enterica serovar Typhimurium 14028s: peptidyl-tRNA + H2O -> ? [Vandavasi 2014]
Natural substrates and products in Mycolicibacterium smegmatis ATCC 700084 / Mycolicibacterium smegmatis mc(2)155: peptidyl-tRNA + H2O -> peptide + tRNA [Kabra 2016]
Natural substrates and products in Vibrio cholerae serotype O1 ATCC 39315 / Vibrio cholerae serotype O1 El Tor Inaba N16961: peptidyl-tRNA + H2O -> peptide + tRNA [Shahid 2018]

Enzyme: EC 3.1.1.29: aminoacyl-tRNA hydrolase.
Names used in Vibrio cholerae serotype O1: peptidyl-tRNA hydrolase [Shahid 2018]; PTH [Shahid 2018, Kabra 2017]; VcPth [Shahid 2018, Kabra 2017]; VC_2184 [Shahid 2018]; bacterial peptidyl-tRNA hydrolase [Kabra 2017]
Protein in Mycolicibacterium smegmatis: studied in [Sharma 2014, Kumar 2012]; pth (A0R3D3) [Kabra 2016]
Names used in Mycolicibacterium smegmatis: peptidyl-tRNA hydrolase [Sharma 2014, Kumar 2012, Kabra 2016]; Pth1 (isoform) [Sharma 2014]; Pth2 (isoform) [Sharma 2014]; PTH [Kumar 2012, Kabra 2016]; MsPth [Kabra 2016]
Protein in Pseudomonas aeruginosa: studied in [Goedeke 2013, Sharma 2014]; pth (Q9HVC3) [Singh 2014]
Names used in Pseudomonas aeruginosa: PA4672 [Goedeke 2013]; peptidyl-tRNA hydrolase [Goedeke 2013, Singh 2014, Sharma 2014]; PTH [Goedeke 2013, Singh 2014]; Pth1 (isoform) [Sharma 2014]; Pth2 (isoform) [Sharma 2014]
Protein in Methanocaldococcus jannaschii: studied in [Rosas-Sandoval 2002]; pth (Q60363) [Sharma 2014]
Names used in Methanocaldococcus jannaschii: Pth2 [Rosas-Sandoval 2002]; MJ0051 (locus name) [Sharma 2014]; peptidyl-tRNA hydrolase [Sharma 2014]
Protein in Acinetobacter baumannii: studied in [Sharma 2014]; pth (D0C9L6) [Kaushik 2013]
Names used in Acinetobacter baumannii: peptidyl-tRNA hydrolase [Sharma 2014, Kaushik 2013]; Pth1 (isoform) [Sharma 2014]; Pth2 (isoform) [Sharma 2014]; PTH [Kaushik 2013]
Protein in Salmonella enterica subsp. enterica serovar Typhimurium: pth (A0A0F6B281) [Vandavasi 2014]
Names used in Salmonella enterica subsp. enterica serovar Typhimurium: peptidyl-tRNA hydrolase [Vandavasi 2014]; Pth1 [Vandavasi 2014]
Protein in Schizosaccharomyces pombe: studied in [Dujeancourt 2013]
Names used in Schizosaccharomyces pombe: peptidyl-tRNA hydrolase [Dujeancourt 2013]; Pth3 (isoform) [Dujeancourt 2013]; Pth4 (isoform) [Dujeancourt 2013]
Protein in Bacillus cereus: studied in [Taylor-Creel 2014]
Names used in Bacillus cereus: peptidyl-tRNA hydrolase 1 [Taylor-Creel 2014]; Pth1 [Taylor-Creel 2014]
Protein in Mycobacterium tuberculosis H37Rv: gene pth, orf Rv1014c [Selvaraj 2006, Bal 2007]; pth (P9WHN7) (gene pth, orf Rv1014c) [Selvaraj 2007]; pth (P9WHN7) [Pulavarti 2008]
Protein in Francisella tularensis: studied in [Sharma 2014]
Names used in Francisella tularensis: peptidyl-tRNA hydrolase [Sharma 2014]; Pth1 (isoform) [Sharma 2014]; Pth2 (isoform) [Sharma 2014]
Protein in Thermus thermophilus: studied in [Matsumoto 2013]
Names used in Thermus thermophilus: peptidyl-tRNA hydrolase [Matsumoto 2013]; PTH [Matsumoto 2013]
Protein in Escherichia coli MRE 600: MRE 600 [Paulin 1968]
Protein in Pseudomonas syringae pv. tomato: PSPTO_1818 (Q885L4) [Singarapu 2008]
Names used in Pseudomonas syringae pv. tomato: peptidyl-tRNA hydrolase [Singarapu 2008]; PTH [Singarapu 2008]
Protein in Rattus norvegicus: Wistar [Neth 1972]
Protein in Bacillus subtilis: essential gene required for both vegetative growth and sporulation [Menez 2002]
Names used in Bacillus subtilis: spoVC [Menez 2002]
Protein in Pyrococcus horikoshii OT-3: pth (O74017) (strain OT3) [Shimizu 2008]; pth (O74017) [Sharma 2014]
Protein in Artemia salina: studied in [Miralles 1978]
Protein in Saccharolobus solfataricus P2: studied in [Sharma 2014]
Protein in Bacillus cereus ATCC 14579: studied in [Taylor-Creel 2014]
Protein in Staphylococcus aureus NCTC 8325: pth (Q2G0R9) [Zhang 2015]
Protein in Saccharomyces cerevisiae ATCC 204508: VMS1 (Q04311) [Verma 2018]
Protein in Archaeoglobus fulgidus: pth (O28185) [Powers 2005]
Names used in Archaeoglobus fulgidus: Pth2 [Powers 2005]
Protein in Thermus thermophilus HB8 / ATCC 27634 / DSM 579: studied in [Matsumoto 2013]
Protein in Salmonella enterica subsp. enterica serovar Typhimurium 14028s: pth (A0A0F6B281) [Vandavasi 2014]
Protein in Mycolicibacterium smegmatis ATCC 700084 / Mycolicibacterium smegmatis mc(2)155: pth (A0R3D3) [Kabra 2016]
Protein in Vibrio cholerae serotype O1 ATCC 39315 / Vibrio cholerae serotype O1 El Tor Inaba N16961: pth (Q9KQ21) [Shahid 2018]
Protein in Rattus norvegicus Wistar: Wistar [Neth 1972]

References:
[Paulin 1968] Paulin, D.; Yot, P.; Chapeville, F. Enzymatic hydrolysis of N-substituted aminoacyl-tRNA (1968), FEBS Lett., 1, 163-165.
[Neth 1972] Neth, R.; Dunlop, N.; Heller-Sch÷ch, G.; Winkler, K. Hydrolase activity for N-substituted aminoacyl-tRNA in ribosomes and supernatant fractions from human tissues and tumors (1972), Hoppe-Seyler's Z. Physiol. Chem., 353, 117-121.
[Miralles 1978] Miralles, J.; Sebastian, J.; Heredia, C.F. Independent temporal expression of two N-substituted aminoacyl-tRNA hydrolases during the development of Artemia salina (1978), Biochim. Biophys. Acta, 518, 326-333.
[Rosas-Sandoval 2002] Rosas-Sandoval, G.; Amrogelly, A.; Rinehart, J.; Wei, D.; Cruz-Vera, L.R.; Graham, D.E.; Stetter, K.O.; Guarneros, G.; Soell, D. Orthologs of a novel archaeal and of the bacterial peptidyl-tRNA hydrolase are nonessential in yeast (2002), Proc. Natl. Acad. Sci. USA, 99, 16707-16712.
[Menez 2002] Menez, J.; Buckingham, R.H.; de Zamaroczy, M.; Campelli, C.K. Peptidyl-tRNA hydrolase in Bacillus subtilis, encoded by spoVC, is essential to vegetative growth, whereas the homologous enzyme in Saccharomyces cerevisiae is dispensable (2002), Mol. Microbiol., 45, 123-129.
[Powers 2005] Powers, R.; Mirkovic, N.; et.al Solution structure of Archaeglobus fulgidis peptidyl-tRNA hydrolase (Pth2) provides evidence for an extensive conserved family of Pth2 enzymes in archea, bacteria, and eukaryotes (2005), Protein SCi., 14, 2849-2861.
[Selvaraj 2006] Selvaraj, M.; Singh, N.S.; Roy, S.; Sangeetha, R.; Varshney, U.; Vijayan, M. Cloning, expression, purification, crystallization and preliminary X-ray analysis of peptidyl-tRNA hydrolase from Mycobacterium tuberculosis (2006), Acta Crystallogr. Sect. F, 62, 913-915.
[Bal 2007] Bal, N.C.; Agrawal, H.; Meher, A.K.; Arora, A. Characterization of peptidyl-tRNA hydrolase encoded by open reading frame Rv1014c of Mycobacterium tuberculosis H37Rv (2007), Biol. Chem., 388, 467-479.
[Selvaraj 2007] Selvaraj, M.; Roy, S.; Singh, N.S.; Sangeetha, R.; Varshney, U.; Vijayan, M. Structural plasticity and enzyme action: crystal structures of Mycobacterium tuberculosis peptidyl-tRNA hydrolase (2007), J. Mol. Biol., 372, 186-193.
[Shimizu 2008] Shimizu, K.; Kuroishi, C.; Sugahara, M.; Kunishima, N. Structure of peptidyl-tRNA hydrolase 2 from Pyrococcus horikoshii OT3: insight into the functional role of its dimeric state (2008), Acta Crystallogr. Sect. D, 64, 444-453.
[Pulavarti 2008] Pulavarti, S.V.; Jain, A.; Pathak, P.P.; Mahmood, A.; Arora, A. Solution structure and dynamics of peptidyl-tRNA hydrolase from Mycobacterium tuberculosis H37Rv (2008), J. Mol. Biol., 378, 165-177.
[Singarapu 2008] Singarapu, K.; Xiao, R.; Acton, T.; Rost, B.; Montelione, G.; Szyperski, T. NMR structure of the peptidyl-tRNA hydrolase domain from Pseudomonas syringae expands the structural coverage of the hydrolysis domains of class 1 peptide chain release factors (2008), Proteins Struct. Funct. Genet., 71, 1027-1031.
[Matsumoto 2013] Matsumoto, A.; Shimizu, Y.; Takemoto, C.; Ueda, T.; Uchiumi, T.; Ito, K. Crystallization and preliminary X-ray analysis of peptidyl-tRNA hydrolase from Thermus thermophilus HB8 (2013), Acta Crystallogr. Sect. F, 69, 332-335.
[Vandavasi 2014] Vandavasi, V.; Taylor-Creel, K.; McFeeters, R.L.; Coates, L.; McFeeters, H. Recombinant production, crystallization and X-ray crystallographic structure determination of peptidyl-tRNA hydrolase from Salmonella typhimurium (2014), Acta Crystallogr. Sect. F, 70, 872-877.
[Goedeke 2013] Goedeke, J.; Pustelny, C.; Haeussler, S. Recycling of peptidyl-tRNAs by peptidyl-tRNA hydrolase counteracts azithromycin-mediated effects on Pseudomonas aeruginosa (2013), Antimicrob. Agents Chemother., 57, 1617-1624.
[Singh 2014] Singh, A.; Kumar, A.; Gautam, L.; Sharma, P.; Sinha, M.; Bhushan, A.; Kaur, P.; Sharma, S.; Arora, A.; Singh, T.P. Structural and binding studies of peptidyl-tRNA hydrolase from Pseudomonas aeruginosa provide a platform for the structure based inhibitor design against peptidyl-tRNA hydrolase (2014), Biochem. J., 463, 329-337.
[Sharma 2014] Sharma, S.; Kaushik, S.; Sinha, M.; Kushwaha, G.S.; Singh, A.; Sikarwar, J.; Chaudhary, A.; Gupta, A.; Kaur, P.; Singh, T.P. Structural and functional insights into peptidyl-tRNA hydrolase (2014), Biochim. Biophys. Acta, 1844, 1279-1288.
[Kumar 2012] Kumar, A.; Singh, N.; Yadav, R.; Kumar, R.P.; Sharma, S.; Arora, A.; Singh, T.P. Crystal structure of peptidyl-tRNA hydrolase from Mycobacterium smegmatis reveals novel features related to enzyme dynamics (2012), Int. J. Biochem. Mol. Biol., 3, 58-69.
[Dujeancourt 2013] Dujeancourt, L.; Richter, R.; Chrzanowska-Lightowlers, Z.M.; Bonnefoy, N.; Herbert, C.J. Interactions between peptidyl tRNA hydrolase homologs and the ribosomal release factor Mrf1 in S. pombe mitochondria (2013), Mitochondrion, 13, 871-880.
[Kaushik 2013] Kaushik, S.; Singh, N.; Yamini, S.; Singh, A.; Sinha, M.; Arora, A.; Kaur, P.; Sharma, S.; Singh, T.P. The mode of inhibitor binding to peptidyl-tRNA hydrolase: binding studies and structure determination of unbound and bound peptidyl-tRNA hydrolase from Acinetobacter baumannii (2013), PLoS ONE, 8, e67547.
[Taylor-Creel 2014] Taylor-Creel, K.; Hames, M.C.; Holloway, W.B.; McFeeters, H.; McFeeters, R.L. Expression, purification, and solubility optimization of peptidyl-tRNA hydrolase 1 from Bacillus cereus (2014), Protein Expr. Purif., 95, 259-264.
[Zhang 2015] Zhang, F.; Song, Y.; Niu, L.; Teng, M.; Li, X. Crystal structure of Staphylococcus aureus peptidyl-tRNA hydrolase at a 2.25 A resolution (2015), Acta Biochim. Biophys. Sin. (Shanghai), 47, 1005-1010 .
[Kabra 2016] Kabra, A.; Fatma, F.; Shahid, S.; Pathak, P.P.; Yadav, R.; Pulavarti, S.V.; Tripathi, S.; Jain, A.; Arora, A. Structural characterization of peptidyl-tRNA hydrolase from Mycobacterium smegmatis by NMR spectroscopy (2016), Biochim. Biophys. Acta, 1864, 1304-1314 .
[Shahid 2018] Shahid, S.; Kabra, A.; Mundra, S.; Pal, R.K.; Tripathi, S.; Jain, A.; Arora, A. Role of methionine 71 in substrate recognition and structural integrity of bacterial peptidyl-tRNA hydrolase (2018), Biochim. Biophys. Acta, 1866, 865-874 .
[Verma 2018] Verma, R.; Reichermeier, K.M.; Burroughs, A.M.; Oania, R.S.; Reitsma, J.M.; Aravind, L.; Deshaies, R.J. Vms1 and ANKZF1 peptidyl-tRNA hydrolases release nascent chains from stalled ribosomes (2018), Nature, 557, 446-451 .
[Kabra 2017] Kabra, A.; Shahid, S.; Pal, R.K.; Yadav, R.; Pulavarti, S.V.; Jain, A.; Tripathi, S.; Arora, A. Unraveling the stereochemical and dynamic aspects of the catalytic site of bacterial peptidyl-tRNA hydrolase (2017), RNA, 23, 202-216 .